MNXR153894: 10-methyl-3-hydroxy-dodecanoyl-ACP hydro-lyase

Reaction: 10-methyl-trans-dodec-2-enoyl-ACP + H2O = 10-methyl-3-hydroxy-dodecanoyl-ACP
Not balanced or not checked.
Compounds:
- 10-methyl-trans-dodec-2-enoyl-ACP (MNXM1091490; biggM:10mtd2eACP)
- H2O (WATER; mnx:WATER), H2O, charge 0, SMILES [H]O[H]
- 10-methyl-3-hydroxy-dodecanoyl-ACP (MNXM1091821; biggM:3hoddecACP)

The same reaction in each source database:
- BiGG 2MPCTF (10-methyl-3-hydroxy-dodecanoyl-ACP hydro-lyase): H2O H2O + 10-methyl-trans-dodec-2-enoyl-ACP = 10-methyl-3-hydroxy-dodecanoyl-ACP
